Organism: Neurospora crassa (strain ATCC 24698 / 74-OR23-1A / CBS 708.71 / DSM 1257 / FGSC 987)

Sub-pathway: D-xylulose 5-phosphate from L-arabinose (fungal route)
Step 2 of 5: L-arabinitol 4-dehydrogenase, gene ard-1, UniProt Q7SI09, EC 1.1.1.12
  L-arabinitol + NAD(+) = L-xylulose + NADH + H(+) [RHEA:16381] PMID:17938906
  Cofactors: Zn(2+)

Pathway: L-arabinose degradation via L-arabinitol (carbohydrate degradation) in Neurospora crassa (strain ATCC 24698 / 74-OR23-1A / CBS 708.71 / DSM 1257 / FGSC 987).
